Organism: Homo sapiens
General function: Involved in cAMP-dependent protein kinase regulator activity
Specific function: Type II regulatory chains mediate membrane association by binding to anchoring proteins, including the MAP2 kinase
Domains: cNMP_binding (PF00027), RIIa (PF02197)

Associated metabolites
Cyclic AMP (PMID 17139284, 17016423, 10592235)

Gene Ontology
Component: protein complex; macromolecular complex; camp-dependent protein kinase complex
Function: protein kinase regulator activity; kinase regulator activity; camp-dependent protein kinase regulator activity; enzyme regulator activity
Process: regulation of protein amino acid phosphorylation; regulation of protein modification process; regulation of cellular protein metabolic process; biological regulation; regulation of biological process; regulation of metabolic process; regulation of cellular metabolic process; regulation of cellular process; signal transduction

References
PMID 14702039, PMID 19690332, PMID 19413330, PMID 12690205, PMID 18318008, PMID 15822905, PMID 2851102

Protein: cAMP-dependent protein kinase type II-beta regulatory subunit (gene PRKAR2B, UniProt P31323, HMDBP08139, locus 7q22)